One subsystem of OptFlux repository model iMA871, a genome-scale metabolic model of an organism that the file does not name: 1 reaction and 1 gene.

1. 2-hydroxyacylsphingosine 1-beta-glucosyltransferase, EC 2.4.1.80
   UDP-glucose_C15H24N2O17P2 + Cerebroside 2 => UDP_C9H14N2O12P2 + Glucocerebroside 2_C48H95NO15  (cytoplasm)
   Genes: g209752

Subsystem: Biosynthesis of Glucocerebroside 4